Reaction: N-carbamoyl-L-aspartate = dihydroorotate + H2O
Not balanced or not checked.
Compounds:
- N-carbamoyl-L-aspartate (MNXM465; chebi:32814), C5H6N2O5, charge -2, SMILES NC(=O)N[C@@H](CC(=O)[O-])C(=O)[O-]
- dihydroorotate (MNXM726836; seedM:cpd16167)
- H2O (WATER; mnx:WATER), H2O, charge 0, SMILES [H]O[H]

The same reaction in each source database:
- ModelSEED: N-Carbamoyl-L-aspartate = H2O + dihydroorotate

Names: rbs_487

Source identifiers: ModelSEED rxn11157
MetaNetX MNXR136519
